cis-3-chloroacrylic acid dehalogenase
KEGG ortholog K14421
Symbol: cis-caaD
EC: 3.8.1.-

## Reactions catalysed
  cis-3-Chloroacrylic acid + H2O <=> Hydrochloric acid + 3-Oxopropanoate (R05372)

## Pathways
  Chloroalkane and chloroalkene degradation (map00625)
  Metabolic pathways (map01100)
  Microbial metabolism in diverse environments (map01120)

## Cross-references
  GO: 0018782

## References
  Poelarends GJ et al. Cloning, expression, and characterization of a cis-3-chloroacrylic acid dehalogenase: insights into the mechanistic, structural, and evolutionary relationship between isomer-specific 3-chloroacrylic acid dehalogenases. Biochemistry 43:759-72 (2004) doi:10.1021/bi0355948
